Relations of Homo sapiens PPIAP22 in Comparative Toxicogenomics Database, through Pathway Commons

PPIAP22 is affected by ethylparaben [PMID 37690743]; sodium arsenite [PMID 34032870].